Scheme of PI3K/Akt/mTOR pathway depicting both complexes mTOR protein takes part in, mTORC1 and mTORC2
eIF4E Phosphorylation in Prostate Cancer. Leandro S. D'Abronzo, et al. Neoplasia. 2018 Jun;20(6):563-573. PMC5994774, F2

Scheme of PI3K/Akt/mTOR pathway depicting both complexes mTOR protein takes part in, mTORC1 and mTORC2. MTORC1 increases protein translation through phosphorylation of its two direct targets, 4EBP1 and P70S6K. While P70S6K induces protein translation through activation of the S6 ribosomal protein, 4EBP1 phosphorylation promotes protein synthesis by releasing eIF4E that can then bind to eIF4G to form, along with other proteins, the initiation complex eIF4F.

Candidate Homo sapiens genes, from OCR of the figure and alias matching: PTEN, PDK1, TSC2, EIF4E, TSC1, RHEB, MTOR, DEPTOR, TTI1
